3-hydroxybenzoic acid
Homo sapiens, Comparative Toxicogenomics Database, MeSH C032948

3-hydroxybenzoic acid results in decreased activity of protein:
- HLCS (PMID 26303405)

3-hydroxybenzoic acid analog results in decreased expression of mRNA:
- MIR122 (PMID 24165878)

Effects on cell and tissue processes:
- [bisphenol F affects metabolic process] which affects the abundance of 3-hydroxybenzoic acid, in Colon (PMID 34774955)
